MNXR148056: Procollagen-L-proline,2-oxoglutarate:oxygen oxidoreductase (3-hydroxylating)

Reaction: 2-oxoglutarate (MNXM1368744) + O2 (MNXM735438) + L-proline residue (MNXM738619) = CO2 (MNXM13) + succinate (MNXM25) + Procollagen trans-3-hydroxy-L-proline (MNXM6395)
Not balanced or not checked.
Compounds:
- 2-oxoglutarate (MNXM1368744; chebi:16810), C5H4O5, charge -2, SMILES O=C([O-])CCC(=O)C(=O)[O-]
- O2 (MNXM735438; chebi:15379), O2, charge 0, SMILES O=O
- L-proline residue (MNXM738619; chebi:50342), C5H7NO*2, charge 0, SMILES [*]C(=O)[C@@H]1CCCN1[*]
- CO2 (MNXM13; chebi:16526), CO2, charge 0, SMILES O=C=O
- succinate (MNXM25; chebi:30031), C4H4O4, charge -2, SMILES O=C([O-])CCC(=O)[O-]
- Procollagen trans-3-hydroxy-L-proline (MNXM6395; keggC:C04397), C6H8N2O3*2, charge 0, SMILES [*]NC(=O)[C@@H]1[C@@H](O)CCN1C([*])=O
EC numbers: 1.14.11.7 (procollagen-proline 3-dioxygenase)

The same reaction in each source database:
- ModelSEED rxn06345 (Procollagen-L-proline,2-oxoglutarate:oxygen oxidoreductase (3-hydroxylating); (3-hydroxylating); Procollagen-L-proline,2-oxoglutarate:oxygen oxidoreductase; R03218; procollagen-L-proline,2-oxoglutarate:oxygen oxidoreductase (3-hydroxylating); procollagen-proline 3-dioxygenase; proline,2-oxoglutarate 3-dioxygenase; prolyl 3-hydroxylase; prolyl-4-hydroxyprolyl-glycyl-peptide, 2-oxoglutarate: oxygen oxidoreductase, 3-hydroxylating; protocollagen proline 3-hydroxylase): O2 + 2-Oxoglutarate + Procollagen L-proline = CO2 + Succinate + Procollagen trans-3-hydroxy-L-proline
